BOLA1: innate immunity interactions
Curated in InnateDB. Organism: Homo sapiens.

- BIRC2 interacts with BOLA1 (physical association). two hybrid, PMID 25416956